Zc3h15 (MGI:MGI:1919747)
Organism: Mus musculus
Type: Gene Ontology causal activity model

Annotated activities:
- Zc3h15 acts causally upstream of or within cytokine-mediated signaling pathway [direct assay: PMID 10880228]